Organism: Homo sapiens
Specific function: Plays a role as a marker and a regulator of neuronal differentiation; Up-regulated by a variety of neurogenic signals, such as retinoic acid, epidermal growth factor/EGF and NGFB/nerve growth factor. Induces apoptosis, growth arrest and the expression of cyclin-dependent kinase inhibitor CDKN1B. Plays a role as a tumor repressor and inhibits cell growth and tumorigenicity of medulloblastoma (MDB). Acts as probable substrate-specific adapter for a BCR (BTB-CUL3-RBX1) E3 ubiquitin-protein ligase complex towards HDAC1. Functions as antagonist of the Hedgehog pathway on cell proliferation and differentiation by affecting the nuclear transfer of transcription factor GLI1, thus maintaining cerebellar granule cells in undifferentiated state, this effect probably occurs via HDAC1 down-regulation, keeping GLI1 acetylated and inactive. When knock-down, Hedgehog antagonism is impaired and proliferation of granule cells is sustained. Activates the caspase cascade.
Domains: K_tetra (PF02214)

## Associated metabolites
Epidermal growth factor

## Pathways
protein ubiquitination

## Gene Ontology
Biological process: multicellular organismal development; protein homooligomerization; cell cycle; positive regulation of neuron differentiation; regulation of growth; protein ubiquitination
Molecular function: transferase activity; identical protein binding

## References
PMID 14702039, PMID 15489334, PMID 15249678, PMID 21237243, PMID 20081843, PMID 21472142, PMID 25974686

Protein: BTB/POZ domain-containing protein KCTD11 (gene KCTD11, UniProt Q693B1, HMDBP13425); also called KCASH1 protein, Potassium channel tetramerization domain-containing protein 11, RING-type E3 ubiquitin transferase subunit KCTD11